Curated chemical-gene interactions, Comparative Toxicogenomics Database
Organism: Oryctolagus cuniculus

The compound results in increased activity of protein:
- CASP3 (PMID 11344045)

Compound: Diphosphonates (MeSH D004164)
